Text mining of the figure suggests these Homo sapiens genes: CASTOR1, TSC2, TSC1, SIRT1

Caption: KSHV hijacks cellular metabolic sensors. KSHV-encoded vGPCR and glycoprotein K1 activate the mTORC1 signaling pathway through the PI3K-AKT cascade; KSHV vPK mimics the cellular S6K1 and directly phosphorylates S6, resulting in mTORC1 activation; KSHV miRNA-K1 and -K4 activate mTORC1 by downregulating CASTOR1; KSHV glycoprotein K1 directly interacts with and activates AMPK in nutrients-stressed condition; and KSHV activates AMPK by upregulating SIRT1
Paper: Metabolic reprogramming and metabolic sensors in KSHV-induced cancers and KSHV infection. Tingting Li, et al. Cell Biosci. 2021;11:176. PMC8475840, F4
Pathway figure: Metabolic reprogramming and metabolic sensors in KSHV-induced cancers and KSHV infection
